L-leucine biosynthesis in Burkholderia mallei (strain NCTC 10247)

Class: Amino-acid biosynthesis

Sub-pathway: L-leucine from 3-methyl-2-oxobutanoate
Step 2 of 4: 3-isopropylmalate dehydratase large subunit, gene leuC (BMA10247_A0520), UniProt A3MBT5, EC 4.2.1.33
  (2R,3S)-3-isopropylmalate = (2S)-2-isopropylmalate [RHEA:32287]
  Cofactors: [4Fe-4S] cluster
  Function: Catalyzes the isomerization between 2-isopropylmalate and 3-isopropylmalate, via the formation of 2-isopropylmaleate.
  Evidence for the pathway: by sequence model
Step 2 of 4: 3-isopropylmalate dehydratase small subunit, gene leuD (BMA10247_A0522), UniProt A3MBT7, EC 4.2.1.33
  (2R,3S)-3-isopropylmalate = (2S)-2-isopropylmalate [RHEA:32287]
  Evidence for the pathway: by sequence model
